Crosstalk between the PI3K/AKT pathway and p53 activation: Potential stratagies for combined radiosensitization
Radiosensitization of Prostate Cancer by Priming the Wild-type p53-Dependent Cellular Senescence Pathway. Brian D. Lehmann, et al. Cancer Biol Ther. ;6(8):1165-1170. PMC2889025, Figure 4

Crosstalk between the PI3K/AKT pathway and p53 activation: Potential stratagies for combined radiosensitization. Gain of function mutations in PI3K or loss of function mutations in PTEN result in recruitment of Akt and PDK1/2 to the membrane where Akt is phosphorylated. Active Akt can phosphorylate MDM2 increasing cytoplasmic to nuclear shuttling and effectively dampening the p53 pathway. The effectiveness of the p53 pathway can be augmented by increasing p53 stability (nutlin-3), or targeting PI3K (LY294002), PDK1 (UNC-01) or Akt simultaneously.

Automatic matches of the figure's words to Homo sapiens gene names (unchecked): PTEN, MDM2, ATR, ATM
